Single-Cell RNA Sequencing Reveals Multiple Pathways and the Tumor Microenvironment Could Lead to Chemotherapy Resistance in Cervical Cancer
Single-Cell RNA Sequencing Reveals Multiple Pathways and the Tumor Microenvironment Could Lead to Chemotherapy Resistance in Cervical Cancer. Meijia Gu, et al. Front Oncol. 2021;11:753386. PMC8662819, F1

Single-cell transcriptome regulatory network of the tumor microenvironment (TME) and chemoresistance in cervical cancer. In total, 24,371cells were clustered into nine separate cell types, including immune cells (T cells, B cells, and myeloid) and non-immune cells [fibroblast cells and endothelial cells (ECs), epithelial cells, and smooth muscle cells]. Among these, fibroblast cells formed five distinct subtypes, and cluster 4 (C4) contained proliferative fibroblast cells enriched in cancer samples. ECs comprised two subclusters: C0 corresponded to tumor-associated ECs. T and B cells formed five and three subclusters, respectively, where C1 of T cells expressed higher levels of immune checkpoint molecules (PDCD1) than the other clusters did and C4 highly expressed proliferating cancer marker genes, MKI167 and BIRC5. Subpopulations of B cells were not strongly affected by drug resistance. Differentially expressed genes (DEGs) between chemoresistant and chemosensitive patients were enriched in phosphoinositide 3-kinase (PI3K)/AKT pathway involved in tumor development, progression, and apoptosis, which might lead to chemoresistance.

Automatic matches of the figure's words to Homo sapiens gene names (unchecked): WNT2, PDCD1, LAG3
Automatic matches of the figure's words to Mus musculus gene names (unchecked): Ecs, Wnt2, Pldi, Pdcd1, Lag3
